Text mining of the figure suggests these Homo sapiens genes: SIRT1, PRKAA1, PRKAA2, PRKAB1, PRKAB2, PRKAG1, PRKAG2, PRKAG3, MTOR, PIK3CA, PIK3CB, PIK3CD, PIK3CG, PIK3R3, PIK3R4, PIK3R5, PIK3R6, PIK3R1, PIK3R2, AKT1, AKT2, AKT3

Caption: TCM ameliorates DKD by regulating mTOR-mediated nutrient sensing pathway and oxidative stress pathway to affect autophagy. mTOR signaling pathway plays an important role in the regulation of autophagy, and it is also a crucial mechanism by which Chinese medicine affects the balance of autophagy in the treatment of DKD. TCM:Traditional Chinese Medicine
Paper: mTOR-mediated nutrient sensing and oxidative stress pathways regulate autophagy: a key mechanism for traditional Chinese medicine to improve diabetic kidney disease. Liu Li, et al. Front Pharmacol. 2025;16(NA). PMC12055823, F3
Pathway figure: TCM ameliorates DKD by regulating mTOR-mediated nutrient sensing pathway and oxidative stress pathway to affect autophagy
